S-adenosyl-L-methionine biosynthesis in Sulfurisphaera tokodaii (strain DSM 16993 / JCM 10545 / NBRC 100140 / 7) (Sulfolobus tokodaii)

Class: Amino-acid biosynthesis

Sub-pathway: S-adenosyl-L-methionine from L-methionine
Step 1 of 1: S-adenosylmethionine synthase, gene mat (STK_02350), UniProt Q976F3, EC 2.5.1.6
  L-methionine + ATP + H2O = S-adenosyl-L-methionine + phosphate + diphosphate [RHEA:21080]
  Cofactors: Mg(2+)
  Evidence for the pathway: by sequence model
